MNXR204680: reaction in the MetaNetX namespace

Reaction: alpha-Kdo-(2->4)-alpha-Kdo-(2->6)-lipid IVA (E. coli) (MNXM1104740) + Dodecanoyl-ACP (n-C12:0ACP) (MNXM1563945) = KDO(2)-lipid IV(A) with laurate (MNXM1560635) + acyl carrier protein (MNXM1563620)
Not balanced or not checked.

The same reaction in each source database:
- VMH EDTXS1: Dodecanoyl-ACP (n-C12:0ACP) + KDO(2)-lipid IV(A) => acyl carrier protein + KDO(2)-lipid IV(A) with laurate
